microRNA: hsa-miR-466
Species: Homo sapiens
Database: miRTarBase
Content: experimentally tested microRNA to target interactions; genes are those of the organism named

Repressed targets with strong evidence (3):
- PROX1 (prospero homeobox 1): Luciferase reporter assay, qRT-PCR, Western blot; PMID 25573115
- FMNL2 (formin like 2): Luciferase reporter assay, Western blotting, qRT-PCR; PMID 34257650
- TRIM13 (tripartite motif containing 13): qRT-PCR, Luciferase reporter assay, Western blot (site UACACAUA, ACACAU); PMID 25497012

Weak evidence from HITS-CLIP, PMID 19536157 (5):
- SORBS3 (sorbin and SH3 domain containing 3)
- ZNF343 (zinc finger protein 343)
- PPP1CB (protein phosphatase 1 catalytic subunit beta)
- RBM41 (RNA binding motif protein 41)
- SYNRG (synergin gamma)

Weak evidence from HITS-CLIP, PMID 21572407 (7):
C18orf32 CNTNAP5 KLHL23 RSBN1L SIK3 UNK WDR17

Weak evidence from HITS-CLIP, PMID 22927820 (1):
- MMS22L (MMS22 like, DNA repair protein)

Weak evidence from HITS-CLIP, PMID 23313552 (6):
CEP135, F2RL1, KHDC4, SOS1, STX16, TGFBR1

Weak evidence from HITS-CLIP, PMID 23824327 (45):
- AGAP1 (ArfGAP with GTPase domain, ankyrin repeat and PH domain 1)
- AGO2 (argonaute RISC catalytic component 2)
- ARPC1B (actin related protein 2/3 complex subunit 1B)
- C1orf50 (chromosome 1 open reading frame 50)
- CACNG8 (calcium voltage-gated channel auxiliary subunit gamma 8)
- CBY3 (chibby family member 3)
- CCDC149 (coiled-coil domain containing 149)
- CCDC174 (coiled-coil domain containing 174)
- CHEK1 (checkpoint kinase 1)
- CHRFAM7A (CHRNA7 (exons 5-10) and FAM7A (exons A-E) fusion)
- DCP2 (decapping mRNA 2)
- DUSP18 (dual specificity phosphatase 18)
- FOXL1 (forkhead box L1)
- FSIP2 (fibrous sheath interacting protein 2)
- GDNF (glial cell derived neurotrophic factor)
- GLI2 (GLI family zinc finger 2)
- GNAI1 (G protein subunit alpha i1)
- GPRC5A (G protein-coupled receptor class C group 5 member A)
- GRIPAP1 (GRIP1 associated protein 1)
- ICAM1 (intercellular adhesion molecule 1)
- LANCL3 (LanC like family member 3)
- LMX1A (LIM homeobox transcription factor 1 alpha)
- LYRM7 (LYR motif containing 7)
- NEXMIF (neurite extension and migration factor)
- NFATC2 (nuclear factor of activated T cells 2)
- PLEKHA2 (pleckstrin homology domain containing A2)
- PRSS23 (serine protease 23)
- PTDSS1 (phosphatidylserine synthase 1)
- RSF1 (remodeling and spacing factor 1)
- RTF1 (RTF1 homolog, Paf1/RNA polymerase II complex component)
- SLC22A1 (solute carrier family 22 member 1)
- SP1 (Sp1 transcription factor)
- SPRING1 (SREBF pathway regulator in golgi 1)
- SYT17 (synaptotagmin 17)
- SYTL4 (synaptotagmin like 4)
- TFCP2 (transcription factor CP2)
- TIMM8A (translocase of inner mitochondrial membrane 8A)
- TMEM51 (transmembrane protein 51)
- TMEM79 (transmembrane protein 79)
- TWIST1 (twist family bHLH transcription factor 1)
- USF3 (upstream transcription factor family member 3)
- WDR3 (WD repeat domain 3)
- ZDHHC17 (zDHHC palmitoyltransferase 17)
- ZDHHC21 (zDHHC palmitoyltransferase 21)
- ZNF415 (zinc finger protein 415)

Weak evidence from HITS-CLIP, PMID 24906430 (6):
- BUB1 (BUB1 mitotic checkpoint serine/threonine kinase)
- KIF5C (kinesin family member 5C)
- MUC15 (mucin 15, cell surface associated)
- FAM216B (family with sequence similarity 216 member B)
- SMIM15 (small integral membrane protein 15)
- MED28 (mediator complex subunit 28)

Weak evidence from HITS-CLIP, PMID 27418678 (4):
PAK6 MOSMO RORA AKAP11

Weak evidence from HITS-CLIP, PMID 28735896 (1):
BTBD9

Weak evidence from PAR-CLIP, HITS-CLIP, PMID 21572407 (7):
HHIP, PELP1, PLAG1, PLCXD1, RHCG, TIMM10, ZNF562

Weak evidence from PAR-CLIP, PMID 20371350 (15):
ANKRD40 C5orf24 C9orf78 CPEB2 CPSF6 EIF1AX GRPEL2 HNRNPA0 HNRNPA1 HNRNPA1L2 LYN PURA RAB1A WDR45B XIAP

Weak evidence from PAR-CLIP, PMID 21572407 (20):
- PHF13 (PHD finger protein 13)
- WDR26 (WD repeat domain 26)
- CD19 (CD19 molecule)
- SFXN5 (sideroflexin 5)
- DGKH (diacylglycerol kinase eta)
- ARF6 (ARF GTPase 6)
- VKORC1L1 (vitamin K epoxide reductase complex subunit 1L1)
- ZNF678 (zinc finger protein 678)
- UBTF (upstream binding transcription factor)
- CCND1 (cyclin D1)
- HDGFL3 (HDGF like 3)
- SPTLC2 (serine palmitoyltransferase long chain base subunit 2)
- TMEM106C (transmembrane protein 106C)
- MESD (mesoderm development LRP chaperone)
- BAG4 (BAG cochaperone 4)
- HSBP1 (heat shock factor binding protein 1)
- TAOK1 (TAO kinase 1)
- DIDO1 (death inducer-obliterator 1)
- YY1 (YY1 transcription factor)
- GTF2H1 (general transcription factor IIH subunit 1)

Weak evidence from PAR-CLIP, PMID 22012620 (10):
- PPIL3 (peptidylprolyl isomerase like 3)
- ART4 (ADP-ribosyltransferase 4 (inactive) (Dombrock blood group))
- SLC2A9 (solute carrier family 2 member 9)
- ZNF827 (zinc finger protein 827)
- TRPC5 (transient receptor potential cation channel subfamily C member 5)
- TATDN2 (TatD DNase domain containing 2)
- BMP2K (BMP2 inducible kinase)
- FGF2 (fibroblast growth factor 2)
- AFF4 (ALF transcription elongation factor 4)
- NSFL1C (NSFL1 cofactor)

Weak evidence from PAR-CLIP, PMID 22100165 (1):
- ANTXR2 (ANTXR cell adhesion molecule 2)

Weak evidence from PAR-CLIP, PMID 23446348 (25):
ASB6 BACH1 BRIX1 CDKL1 CERCAM CHRM3 COPS8 CREB1 ENTHD1 HOXC11 INTU MON1B NDST1 NR2C2 PCLAF PIK3R1 PIP4P1 PLEKHA3 PURG SLC35E3 TECRL TUBA1B USP8 VAMP4 ZNF850

Weak evidence from PAR-CLIP, PMID 23592263 (12):
- H3-3B (H3.3 histone B)
- IGF1R (insulin like growth factor 1 receptor)
- NAP1L1 (nucleosome assembly protein 1 like 1)
- NR3C1 (nuclear receptor subfamily 3 group C member 1)
- PCBP1 (poly(rC) binding protein 1)
- PNRC1 (proline rich nuclear receptor coactivator 1)
- PPP1CC (protein phosphatase 1 catalytic subunit gamma)
- PPP2R5E (protein phosphatase 2 regulatory subunit B'epsilon)
- PSMA7 (proteasome 20S subunit alpha 7)
- PTP4A1 (protein tyrosine phosphatase 4A1)
- SRSF1 (serine and arginine rich splicing factor 1)
- TNPO1 (transportin 1)

Weak evidence from PAR-CLIP, PMID 26701625 (2):
- YRDC (yrdC N6-threonylcarbamoyltransferase domain containing)
- LMNB2 (lamin B2)
